Regulator: USP49 (ubiquitin specific peptidase 49)
Species: Homo sapiens
Database: CollecTRI2
Regulator class: candidate transcription cofactor
Content: signed links from curated resources and from text mining of abstracts (ExTRI2); counts in brackets are statements of an increase or a decrease

Activated targets (7):
- APOBEC3G (apolipoprotein B mRNA editing enzyme catalytic subunit 3G): ExTRI2 (2 up, 0 down); PMID 31397674
- BAG2 (BAG cochaperone 2): ExTRI2; PMID 35367823
- CCN2 (cellular communication network factor 2): ExTRI2; PMID 35318441
- DUSP1 (dual specificity phosphatase 1): ExTRI2; PMID 30246457
- PPP3CA (protein phosphatase 3 catalytic subunit alpha): ExTRI2; PMID 35318441
- PTEN (phosphatase and tensin homolog): ExTRI2; PMID 31001918
- TP53 (tumor protein p53): ExTRI2 (2 up, 0 down); PMID 31001918, 29748582

Repressed targets (2):
- MDM2 (MDM2 proto-oncogene): ExTRI2 (0 up, 3 down); PMID 35072515
- CCND1 (cyclin D1): ExTRI2; PMID 31001918
